Drug: Rilmazafone hydrochloride hydrate (JP19)
KEGG drug D01564
Also called: Rilmazafone hydrochloride dihydrate; Rilmazafone hydrochloride; Rhythmy (TN)

## Properties
* Formula: C21H20Cl2N6O3. 2H2O. HCl
* Exact mass: 546.0952
* Mol weight: 547.81

## Efficacy
* Sedative-hypnotic

## Pathways of the targets
* Neuroactive ligand-receptor interaction (hsa04080)
* GABAergic synapse (hsa04727)

## Metabolism
* Enzyme: CES, CYP3A4

## Class
* Neuropsychiatric agent
* DG01835  Benzodiazepine sedative-hypnotics
* DG03202  Hypnotic
* DG01567  GABA-A receptor agonist
* Metabolizing enzyme substrate
* DG01633  CYP3A/CYP3A4 substrate
* DG02913  CYP3A4 substrate
* DG02970  CES substrate

## Classification
* Therapeutic category of drugs in Japan > 1  Agents affecting nervous system and sensory organs > 11  Agents affecting central nervous system > 112  Hypnotics and sedatives, anxiolytics > 1129  Others
* Drug groups > Neuropsychiatric agent > DG01835  Benzodiazepine sedative-hypnotics > DG01307  Rilmazafone
* Drug groups > Neuropsychiatric agent > DG03202  Hypnotic > DG01307  Rilmazafone
* Drug groups > Neuropsychiatric agent > DG01567  GABA-A receptor agonist > DG01307  Rilmazafone
* Drug groups > Metabolizing enzyme substrate > DG01633  CYP3A/CYP3A4 substrate > DG02913  CYP3A4 substrate > DG01307  Rilmazafone
* Drug groups > Metabolizing enzyme substrate > DG02970  CES substrate > DG01307  Rilmazafone
* Drug classes > Neuropsychiatric agent > DG03202  Hypnotic
* Target-based classification of drugs > Ion channels > Ligand-gated ion channels > GABA (ionotropic) > GABR
* Drugs listed in the Japanese Pharmacopoeia > Chemicals
* Drug metabolizing enzymes and transporters [br08309.html] > Drug metabolizing enzymes

## Comment
* Benzodiazepines
* Therapeutic category: 1129
* Chemical structure group: DG01307
* Product (DG01307): D01564<JP>

## Cross-references
* PubChem: 7848627
* ChEBI: 32100
* LigandBox: D01564
